A mathematical model

Component membrane
  values: V = -40 millivolt, Cm = 4525 femtofarad
  d(V)/dtime = (-(Ica + Is1 + Is2 + Il + Ik)) / Cm
Component Ica
  values: gCa = 280 picosiemens, VCa = 100 millivolt
  Ica = gCa * m_infinity * (V - VCa)
Component m
  values: vm = -22 millivolt, sm = 7.5 millivolt
  m_infinity = 1 / (1 + exp((vm - V) / sm))
Component Is1
  values: gs1 = 20 picosiemens
  Is1 = gs1 * s1 * (V - VK)
Component s1
  values: s1 = 0.9, autos1 = 1, s1knot = 1, tau_s1 = 1000 millisecond, vs1 = -50 millivolt, ss1 = 5 millivolt
  d(s1)/dtime = autos1 * (s1_infinity - s1) / tau_s1 + (1 - autos1) * (s1knot - s1)
  s1_infinity = 1 / (1 + exp((vs1 - V) / ss1))
Component Ik
  values: VK = -80 millivolt, gK = 1300 picosiemens
  Ik = gK * n * (V - VK)
Component n
  values: n = 0, tau_n_bar = 8.25 millisecond, vn = -9 millivolt, sn = 10 millivolt
  d(n)/dtime = (n_infinity - n) / tau_n
  n_infinity = 1 / (1 + exp((vn - V) / sn))
  tau_n = tau_n_bar / (1 + exp((V - vn) / sn))
Component Il
  values: gl = 25 picosiemens, Vl = -40 millivolt
  Il = gl * (V - Vl)
Component Is2
  values: gs2 = 16 picosiemens
  Is2 = gs2 * s2 * (V - VK)
Component s2
  values: s2 = 0.5, autos2 = 1, s2knot = 0.49, tau_s2 = 30000 millisecond, vs2 = -40 millivolt, ss2 = 15 millivolt
  d(s2)/dtime = autos2 * (s2_infinity - s2) / tau_s2 + (1 - autos2) * (s2knot - s2)
  s2_infinity = 1 / (1 + exp((vs2 - V) / ss2))

This is A phantom bursting mechanism for episodic bursting (CellML model, repository ModelEngineering/ExplorerSB).

Publication: PMID 18648884

This CellML model runs in both OpenCell and COR to replicate the published results (figure 4 in the original paper where g_K1 = 20pS).
ABSTRACT: We describe a novel dynamic mechanism for episodic or compound bursting oscillations, in which bursts of electrical impulses are clustered together into episodes, separated by long silent phases. We demonstrate the mechanism for episodic bursting using a minimal mathematical model for "phantom bursting." Depending on the location in parameter space, this model can produce fast, medium, or slow bursting, or in the present case, fast, slow, and episodic bursting. The episodic bursting is modestly robust to noise and to parameter variation, and the effect that noise has on the episodic bursting pattern is quite different from that of an alternate episodic burst mechanism in which the slow envelope is produced by metabolic oscillations. This mechanism could account for episodic bursting produced in endocrine cells or neurons, such as pancreatic islets or gonadotropin releasing neurons of the hypothalamus.s.
The original paper reference is cited below.
A phantom bursting mechanism for episodic bursting, R. Bertram, J. Rhoads and W.P. Cimbora, 2008, Bulletin of Mathematical Biology, 70, 1979-1993. PubMed ID: 18648884